cdc16 (ZFIN:ZDB-GENE-051113-132)
GO-CAM causal activity model. Organism: Danio rerio.

Annotated activities:
- cdc16 acts causally upstream of or within mitotic cell cycle [PMID 17141209]